Pathway figure: HIV Replication Enhances Production of Free Fatty Acids, Low Density Lipoproteins and Many Key Proteins Involved in Lipid Metabolism: A Proteomics Study
Paper: HIV Replication Enhances Production of Free Fatty Acids, Low Density Lipoproteins and Many Key Proteins Involved in Lipid Metabolism: A Proteomics Study. Suraiya Rasheed, et al. PLoS One. 2008;3(8):e3003. PMC2500163, Figure 4
Possible Homo sapiens genes, matched automatically to the figure's text: LRP2, VLDLR, FAS, APOB, RPS3A, RPL7

Caption: The functional significance of each protein was defined using Ingenuity bioinformatics platforms designed for Systems Analyses of genes and protein expressed in human health and disease. All proteins were uploaded into the Strategene Pathway Architect (SPA) program and protein-interaction pathways were constructed according to the manufacturer's instructions. Proteins identified by our present proteomics studies are shown with blue outlines; purple-colored proteins are enzymes and kinases and pink-colored (with blue outlines) are other significant proteins involved in the lipid metabolism. Lines connecting proteins indicate molecular networks of interactions. The greater the number of lines originating from a protein, the more significant the molecular interactions of that protein with other protein/s. Note the extensive networks of interactions between all proteins identified in the present study (blue circles), particularly those of APOB and APOA-1. Full protein names, abbreviations and accession numbers of each protein are listed in &.
